L-asparagine biosynthesis in Escherichia coli (strain K12)

Class: Amino-acid biosynthesis

Sub-pathway: L-asparagine from L-aspartate (L-Gln route)
Step 1 of 1: Asparagine synthetase B [glutamine-hydrolyzing], gene asnB (b0674), UniProt P22106, EC 6.3.5.4
  L-aspartate + L-glutamine + ATP + H2O = L-asparagine + L-glutamate + AMP + diphosphate + H(+) [RHEA:12228] PMID:20853825, PMID:7907328
  Regulation: Glutamine-dependent asparagine synthesis activity can be inhibited by aspartic acid analogs (such as a sulfinate derivative and (2S,3R)-2-amino-3-methylsuccinate) in vitro; the inhibition is competitive with respect to aspartate.
  Function: Catalyzes the ATP-dependent conversion of aspartate into asparagine, using glutamine as a source of nitrogen. Can also use ammonia as the nitrogen source in vitro, albeit with lower efficiency. As nucleotide substrates, ATP and dATP are utilized at a similar rate in both the glutamine- and ammonia-dependent reactions, whereas GTP utilization is only 15% that of ATP, and CTP, UTP, ITP and XTP are very poor or not substrates. Also exhibits glutaminase activity.

Sub-pathway: L-asparagine from L-aspartate (ammonia route)
Step 1 of 1: Aspartate--ammonia ligase, gene asnA (b3744), UniProt P00963, EC 6.3.1.1
  L-aspartate + NH4(+) + ATP => L-asparagine + AMP + diphosphate + H(+) [RHEA:11372] PMID:1369484
  Location: Cytoplasm
  Function: May amidate Asp of the extracellular death factor precursor Asn-Asn-Trp-Asp-Asn to generate Asn-Asn-Trp-Asn-Asn.
